GNAI1-GPSM2-NUMA1, spindle orientation complex
Organism: Homo sapiens
Complex Portal accession: CPX-26666
Assembly: Heterotrimer

Coordinates cell polarization and spindle orientation during asymmetrical cell division in progenitor cells. Localizes dynein to the cell cortex to direct spindle positioning, and ensures levels of the dynein-dynactin motor protein complex at the plasma membrane is appropriate. GPSM2 partially co-localizes with NUMA1 at spindle poles during mitosis. NUMA1 binding to GPSM2 is a mutually exclusive process, where INSC (Q1MX18) can displace NUMA1 from GPSM2.

Properties: INSC's N-terminus interacts with the tetratricopeptide repeats (TPRs) of GPSM2 to release it from its autoinhibited conformation, enabling the formation of GPSM2-NUMA1 complex (this complex), which in turn works in concert with the dynein-dynactin complex to control the positioning and orientation of the mitotic spindle during cell division and epithelial morphogenesis. NUMA1 promotes the binding of GPSM2 to GNAI. GPSM2 contains three C-terminal GoLoco motifs, which selectively associate with heterotrimeric, GDP-bound inactive GNAI subunits, including GNAI1, GNAI2, and GNAI3.

Gene Ontology: dynein complex binding (GO:0070840); establishment of mitotic spindle orientation (GO:0000132); spindle pole (GO:0000922); cell cortex (GO:0005938)

Components:
- GNAI1 (Guanine nucleotide-binding protein G(i) subunit alpha-1, UniProt P63096), 1 copy
- GPSM2 (G protein-signaling modulator 2, UniProt P81274), 1 copy
- NUMA1 (Nuclear mitotic apparatus protein 1, UniProt Q14980), 1 copy

PDB structures: 6HC2
Evidence: physical interaction evidence used in manual assertion (ECO:0000353); intact:EBI-618721
References: PMID 21816348, PMID 11781568, PMID 39218187, PMID 26766442, PMID 23027904, PMID 22327364, PMID 15946753, PMID 23921553